Organism: Mus musculus
Assembly: Heterotrimer

Components:
- iron(3+) (CHEBI:29034), 1 copy
- zinc(2+) (CHEBI:29105), 1 copy
- calcium(2+) (CHEBI:29108), 8 copies
- Ppp3cc (Serine/threonine-protein phosphatase 2B catalytic subunit gamma isoform, UniProt P48455), 1 copy
- UniProt P62204, 1 copy
- Ppp3r1 (Calcineurin subunit B type 1, UniProt Q63810), 1 copy

EC: 3.1.3.16
Rhea reactions: RHEA:47004, RHEA:20629
Evidence: biological system reconstruction evidence based on inference from background scientific knowledge used in manual assertion (ECO:0005547)
References: PMID 9660947, PMID 11123943, PMID 8631904, PMID 17640527, PMID 15757646, PMID 27597899, PMID 22343722, PMID 22688515, PMID 18296442, PMID 11015619

Complex: Calcineurin-Calmodulin complex, gamma-R1 variant
Complex Portal accession: CPX-1007
Also called: CALM2:PPP3CC:PPP3R1; CALM3:PPP3CC:PPP3R1; PP2BC-CANB1-CALM complex; Protein phosphatase 2B complex; PP2B complex; CnA-CnB-Calm complex; Protein phosphatase 3 complex; CALM1:PPP3CC:PPP3R1

A calcium-dependent, calmodulin-stimulated protein phosphatase complex that is activated by elevated cytoplasmic calcium ion concentrations. Important for many cellular activities such as homeostasis, angiogenesis, myogenesis, adipogenesis, osteogenesis, chondrocyte differentiation, cardiovascular system development, pancreatic beta-cell proliferation, hair follicle cell differentiation and remodeling, and activities of cells of the immune. Plays a pivotal role during nervous system development and in various functions of mature central and peripheral nervous system. Regulates the NFAT signaling cascade by binding to and dephosphorylating NFAT leading to nuclear translocation of this larger complex and increasing the DNA-binding affinity of the NFAT family of transcription factors. Calcineurin also promotes nuclear retention of NFAT by masking nuclear export signals (NES) and preventing NES-dependent nuclear export. Altered calcineurin-NFAT activation can mediate both neuroprotective and neurodegenerative signals. Modulates Ca2+-dependent inactivation (CDI) of voltage-gated L-type Ca2+ channels. CDI is initiated by Ca2+ binding to channel-associated calmodulin and subsequent activation of calcineurin, which is targeted to L channels by the A-kinase-anchoring protein AKAP5. Channel activity is activated by phosphorylation of AKAP5-bound Protein Kinase A.

Properties: Calcineurin substrates share a recognition sequence of the formula PxIxIT. At low calcium concentrations, the catalytic subunit (CnA) PPP3CA exists in an inactive state, where the autoinhibitory domain (AID) binds to the active-site cleft of the catalytic domain. Upon an increase in calcium concentration the regulatory subunits Calcineurin B (PPP3R1) and Calmodulin each bind four calcium ions causing a conformational change of the regulatory domain of CnA which leads to activation of the phosphatase.

Gene Ontology: calmodulin-dependent protein phosphatase activity (GO:0033192); cytosol (GO:0005829); negative regulation of calcium ion import across plasma membrane (GO:1905949); positive regulation of calcineurin-NFAT signaling cascade (GO:0070886); calcineurin complex (GO:0005955)